DUMP biosynthesis in Methanococcus maripaludis (strain C7 / ATCC BAA-1331)

Class: Pyrimidine metabolism

Sub-pathway: dUMP from dCTP
Step 1 of 1: dCTP deaminase, dUMP-forming, gene dcd (MmarC7_0671), UniProt A6VH12, EC 3.5.4.30
  dCTP + 2 H2O = dUMP + NH4(+) + diphosphate [RHEA:19205]
  Function: Bifunctional enzyme that catalyzes both the deamination of dCTP to dUTP and the hydrolysis of dUTP to dUMP without releasing the toxic dUTP intermediate.
  Evidence for the pathway: by sequence model
